Olfr323 (MGI:MGI:3030157)
GO-CAM causal activity model. Organism: Mus musculus.

Annotated activities:
- Or11l3 acts causally upstream of or within G protein-coupled receptor signaling pathway [sequence alignment: PMID 14611657]
- Or11l3 acts causally upstream of or within sensory perception of smell [sequence alignment: PMID 14611657]
- Or11l3 has olfactory receptor activity [sequence alignment: PMID 14611657]
Other statements:
- Or11l3 (located in membrane) [sequence alignment: PMID 14611657]